Pathway figure: Glycan biosynthesis mutants were screened for immune stimulatory properties
Paper: Helicobacter pylori glycan biosynthesis modulates host immune cell recognition and response. Katharine A. Barrett, et al. Front Cell Infect Microbiol. 2024;14(NA). PMC10987845, F1
Text mining of the figure suggests these Homo sapiens genes: CD80, CD86, GTS, GAL

Caption: Glycan biosynthesis mutants were screened for immune stimulatory properties. (A) Schematic of experimental flow of approach to assessing glycan assembly mutations on host immune recognition and response to H. pylori. (B) Schematic of putative glycosylation biosynthetic pathway including five genes targeted for mutation and their roles in glycoprotein and lipopolysaccharide assembly. GP, glycoprotein; GT, glycosyltransferase; LPS, lipopolysaccharides; OST, oligosaccharyltransferase; UndPP, undecaprenyl diphosphate. Images were created using BioRender
